Text mining of the figure suggests these Homo sapiens genes: DLL1, PAX7, RBPJ, DLL4

Caption: The Notch signaling pathway during myogenic progression and self-renewal. A Basic scheme of the Notch signaling pathway in murine muscle cells. The receptor is more highly expressed on the stem/progenitor cell (signal receiving cell), whereas the DLL ligands on the committed myoblasts and the mature myofibers (signal sending cells). Ligand-receptor interaction triggers intramembrane proteolysis and release of the intracellular domain of Notch (NICD). NICD then translocates into the nucleus where it forms a complex with its main downstream effector and DNA binding transcription factor RBPJ, and members of the coactivator Mastermind-like (MAML) family. The triprotein NICD transcriptional complex recruits additional coactivators and histone modifiers to activate transcription, not illustrated here for simplicity. B During MuSC activation and myogenic commitment, Notch signaling activity is downregulated. Quiescent MuSCs have high Notch activity (dark blue in color key), which maintains Pax7 and inhibits Myod and Myogenin expression. Immediately after MuSC activation, Notch activity rapidly declines and the cells express MYOD, which accelerates S-phase entry. During the proliferation phase, high Notch activity is restricted to some cells, which remain undifferentiated and self-renew to replenish the satellite cell pool (dotted arrow). Notch activation is principally triggered by ligand-bearing differentiating myoblasts (block arrow indicates direction of Notch signaling). Mature myofibers, in which Notch activity is insignificant (green color in color key), are the main source of ligand in the resting muscle and maintain MuSC quiescence by direct cell-cell interaction (block arrow)
Paper: The Notch signaling network in muscle stem cells during development, homeostasis, and disease. Stamatia Gioftsidi, et al. Skelet Muscle. 2022;12:9. PMC9027478, F1
Pathway figure: Notch signaling network in muscle stem cells during development, homeostasis, and disease
